EC 6.3.4.7: ribose-5-phosphate--ammonia ligase

Reaction catalysed:
- D-ribose 5-phosphate + NH4(+) + ATP = 5-phospho-beta-D-ribosylamine + ADP + phosphate + H(+)
Other names: 5-phosphoribosylamine synthetase; ribose 5-phosphate aminotransferase
Class: Ligases (EC 6.-.-.-) > Forming carbon-nitrogen bonds (EC 6.3.-.-) > Other carbon--nitrogen ligases (EC 6.3.4.-)
Rhea reactions: D-ribose 5-phosphate + NH4(+) + ATP = 5-phospho-beta-D-ribosylamine + ADP + phosphate + H(+) (RHEA:13777)
